Organism: Limosilactobacillus reuteri subsp. reuteri (strain JCM 1112) (Lactobacillus reuteri)

Member: Formate--tetrahydrofolate ligase, gene fhs (LAR_0125), UniProt B2G5A9, EC 6.3.4.3
  (6S)-5,6,7,8-tetrahydrofolate + formate + ATP = (6R)-10-formyltetrahydrofolate + ADP + phosphate [RHEA:20221]
  Evidence for the pathway: by sequence model
Member: Bifunctional protein FolD, gene folD (LAR_1116), UniProt B2G850, EC 1.5.1.5, 3.5.4.9
  (6R)-5,10-methylene-5,6,7,8-tetrahydrofolate + NADP(+) = (6R)-5,10-methenyltetrahydrofolate + NADPH [RHEA:22812]
  (6R)-5,10-methenyltetrahydrofolate + H2O = (6R)-10-formyltetrahydrofolate + H(+) [RHEA:23700]
  Function: Catalyzes the oxidation of 5,10-methylenetetrahydrofolate to 5,10-methenyltetrahydrofolate and then the hydrolysis of 5,10-methenyltetrahydrofolate to 10-formyltetrahydrofolate.
  Evidence for the pathway: by sequence model
Member: Serine hydroxymethyltransferase, gene glyA (LAR_0445), UniProt B2G679, EC 2.1.2.1
  (6R)-5,10-methylene-5,6,7,8-tetrahydrofolate + glycine + H2O = (6S)-5,6,7,8-tetrahydrofolate + L-serine [RHEA:15481]
  Cofactors: pyridoxal 5'-phosphate
  Location: Cytoplasm
  Function: Catalyzes the reversible interconversion of serine and glycine with tetrahydrofolate (THF) serving as the one-carbon carrier. This reaction serves as the major source of one-carbon groups required for the biosynthesis of purines, thymidylate, methionine, and other important biomolecules. Also exhibits THF-independent aldolase activity toward beta-hydroxyamino acids, producing glycine and aldehydes, via a retro-aldol mechanism.
  Evidence for the pathway: by sequence model

Pathway: tetrahydrofolate interconversion (one-carbon metabolism) in Limosilactobacillus reuteri subsp. reuteri (strain JCM 1112) (Lactobacillus reuteri).
